Type IA glycolipid (cpd21533) in ModelSEED biochemistry

KEGG G00042

Formed in:
- UDP-N-acetyl-D-galactosamine + IV2Fuc-Lc4Cer <=> UDP + Type IA glycolipid (rxn39630)
Consumed in:
- GDP-L-fucose + Type IA glycolipid <=> GDP + (Gal)2(GalNAc)1(Glc)1(GlcNAc)1(LFuc)2(Cer)1 (rxn39626)